nusB-folD
Bacillus subtilis 168, DBTBS 4.1

Genes
Genes Synonyms Direction Genome position Function COG ID
nusB yqhZ - 2529267..2529662 COG0781K
folD yqiA - 2528404..2529255 COG0190H

Operon evidence: Genome analysis
Reference: Saxild HH, et al. (2001)
Comments: Northern blotting results in BSORF show various transcripts in this region.

Promoters

Binding factor Regulation Location Absolute position Binding seq.(cis-element) Experimental evidence
PurR Negative ND 2529763..2529815 CGTGAAATCCGAATAATCATATTAAGGTGTGTGAAAATATTCGGTAATAGGGT Saxild HH, et al. (2001): HM RG DB

Terminator

Terminator sequence Absolute position Position from stop codon Free energy [kcal/mol] Downstream of
ACCCGCTTCTTCAGGCTCCTAAAGCCAGGGCGGGTTTTCTTTAGTTATG
     >>>>>>>>>>>>     <<<<<<<<<<<<
2528315..2528343
61..89
-9.0
folD
